MetaCyc pathway: sphingosine and sphingosine-1-phosphate metabolism

10 reactions in ModelSEED biochemistry, ordered through shared intermediates.

1. rxn19281 | N-acylsphingosine amidohydrolase | H2O + Ceramides <=> Sphingoid + Carboxylates | EC 3.5.1.23
2. rxn01411 | ATP:sphingosine 1-phosphotransferase | ATP + Sphingoid <=> ADP + H+ + Sphingosine 1-phosphate | EC 2.7.1.91; dG'0 -1.9 +/- 0.4 kcal/mol (eQuilibrator)
3. rxn04377 | 3-sn-phosphatidate phosphohydrolase | H2O + Sphingosine 1-phosphate => Phosphate + Sphingoid | EC 3.1.3.-, 3.1.3.4; dG'0 -4.4 +/- 0.3 kcal/mol (eQuilibrator)
4. rxn40731 | unnamed reaction | H2O + H+ + Ceramide <=> Sphingoid + Fatty-Acids | EC 3.5.1.23
5. rxn00945 | hexadecanoyl-CoA:NADP+ trans-2-oxidoreductase | NADPH + H+ + (2E)-Hexadecenoyl-CoA => NADP + Palmitoyl-CoA | EC 1.3.1.38, 1.3.1.8; dG'0 -16.2 +/- 0.6 kcal/mol (eQuilibrator)
6. rxn01782 | hexadecanal:NADP+ delta2-oxidoreductase | NADPH + H+ + 2-trans-Hexadecenal => NADP + Hexadecanal | EC 1.3.1.27; dG'0 -15.5 +/- 0.4 kcal/mol (eQuilibrator)
7. rxn03458 | sphingosine-1-phosphate palmitaldehyde-lyase (phosphoethanolamine-forming) | Phosphoethanolamine + Hexadecenal <=> Sphingosine 1-phosphate | EC 4.1.2.-, 4.1.2.27
8. rxn31869 | sphingosine-1-phosphate palmitaldehyde-lyase | Sphingosine 1-phosphate <=> Phosphoethanolamine + 2-trans-Hexadecenal | EC 4.1.2.27; dG'0 1.1 +/- 0.4 kcal/mol (eQuilibrator)
9. rxn47320 | unnamed reaction | H2O + NAD + 2-trans-Hexadecenal => NADH + 2 H+ + (E)-hexadec-2-enoic acid | dG'0 -8.6 +/- 0.4 kcal/mol (eQuilibrator)
10. rxn41228 | unnamed reaction | ATP + CoA + (E)-hexadec-2-enoic acid <=> PPi + AMP + (2E)-Hexadecenoyl-CoA | dG'0 -2.8 +/- 0.4 kcal/mol (eQuilibrator)

Classes: Fatty Acid and Lipid Degradation; Degradation/Utilization/Assimilation